L-lysine biosynthesis via DAP pathway in Paracoccus denitrificans (strain Pd 1222)

Class: Amino-acid biosynthesis

Sub-pathway: LL-2,6-diaminopimelate from (S)-tetrahydrodipicolinate (succinylase route)
Step 1 of 3: 2,3,4,5-tetrahydropyridine-2,6-dicarboxylate N-succinyltransferase, gene dapD (Pden_2514), UniProt A1B507, EC 2.3.1.117
  (S)-2,3,4,5-tetrahydrodipicolinate + succinyl-CoA + H2O = (S)-2-succinylamino-6-oxoheptanedioate + CoA [RHEA:17325]
  Location: Cytoplasm
  Evidence for the pathway: by sequence model
Step 3 of 3: Succinyl-diaminopimelate desuccinylase, gene dapE (Pden_2842), UniProt A1B5Y2, EC 3.5.1.18
  N-succinyl-(2S,6S)-2,6-diaminopimelate + H2O = (2S,6S)-2,6-diaminopimelate + succinate [RHEA:22608]
  Cofactors: Zn(2+), Co(2+)
  Evidence for the pathway: by sequence model
